Caption: N-assimilatory proline and putrescine pathways in the responses of tobacco to Psph. Results from individual metabolites are displayed around the assimilatory pathway of and in plants linking through to proline, polyamine, and GABA. Note the position of NR encoded by the nia gene and its role in N assimilation and NO generation. The pathways were adapted from the Plant Metabolic network (http://www.plantcyc.org/). Broken arrows indicate multiple steps. Metabolites were detected by GC-MS in -fed and -fed tobacco leaves following inoculation with Psph or mock inoculation with 10mM MgCl2. Results are shown for glutamine (A), glutamate (B), ornithine (C), citrulline (D), proline (E), putrescine (F), GABA (G), and spermidine (H). Data are displayed as the percentage of relative intensity (% RI). Different letters denote groupings within which non-significant differences were observed but which were significantly different (P < 0.05) from all other groups.
Paper: The form of nitrogen nutrition affects resistance against Pseudomonas syringae pv. phaseolicola in tobacco. Kapuganti J. Gupta, et al. J Exp Bot. 2013 Jan;64(2):553-568. PMC3542047, F6
Pathway figure: The form of nitrogen nutrition affects resistance against Pseudomonas syringae pv. phaseolicola in tobacco
